Candidate Homo sapiens genes, from OCR of the figure and alias matching: TF, APC, CTNNB1

Caption: The manner in which the studied product acts on the Wnt pathway in lung cancer. Natural compounds and their derivatives inhibit the Wnt signaling pathway by reducing upstream activators such as SOX and COX-2, inhibiting Wnt ligands, inhibiting receptor phosphorylation such as Fzd, inhibiting Dvl, promoting destruction complex stabilization, and inhibiting β-catenin nuclear localization and TCF/LEF transcription factor activity.
Paper: Natural compounds: Wnt pathway inhibitors with therapeutic potential in lung cancer. Xuetong Shen, et al. Front Pharmacol. 2023;14(1):1250893. PMC10568034, F2
Pathway figure: Manner in which the studied product acts on the Wnt pathway in lung cancer
